Reaction: a 2-demethylmenaquinone + S-adenosyl-L-methionine = a menaquinone + S-adenosyl-L-homocysteine
Not balanced or not checked.
Compounds:
- a 2-demethylmenaquinone (MNXM1088959; rheaP:9536)
- S-adenosyl-L-methionine (MNXM1363767; chebi:59789), C15H23N6O5S, charge 1, SMILES C[S+](CC[C@H]([NH3+])C(=O)[O-])C[C@H]1O[C@@H](N2C=NC3=C2N=CN=C3N)[C@H](O)[C@@H]1O
- a menaquinone (MNXM1088960; rheaP:9537)
- S-adenosyl-L-homocysteine (MNXM1102167; chebi:57856), C14H20N6O5S, charge 0, SMILES NC1=NC=NC2=C1N=CN2[C@@H]1O[C@H](CSCC[C@H]([NH3+])C(=O)[O-])[C@@H](O)[C@H]1O

The same reaction in each source database:
- Rhea: a 2-demethylmenaquinone + S-adenosyl-L-methionine = a menaquinone + S-adenosyl-L-homocysteine + H(+)

Names: demethylmenaquinone methyltransferase
EC numbers: 2.1.1.163 (demethylmenaquinone methyltransferase)
Source identifiers: Rhea 26466
MetaNetX MNXR166487
